Curated lipid reactions of one Vibrio cholerae O1 biovar El Tor str. N16961 enzyme (SwissLipids):

- 1 (2E)-butenoyl-[ACP] + 1 NADH + 1 H+ => 1 butanoyl-[ACP] + 1 NAD+ [RHEA:54869]

Name of this entry: fabV (Enoyl-[acyl-carrier-protein] reductase [NADH] 1, Q9KRA3), Vibrio cholerae O1 biovar El Tor str. N16961.